# The Cyclic Gamma-Peptide Water Channel (gamma-CP) Family (TC 1.D.126)

Transporter Classification Database family. Class 1: Channels/Pores; subclass 1.D: Non-Ribosomally Synthesized Channels.

The Cyclic Gamma-Peptide Water Channel (gamma-CP) Family Self-assembling peptides can be used to design new materials for medical and biological applications. Chen et al. 2020 synthesized and characterized two novel cyclic gamma-peptides (gamma-CPs) with hydrophobic inner surfaces. NMR and FT-IR studies confirmed that the CPs could self-assemble into parallel stacking structures via intermolecular H-bonds and pi-pi interactions. The morphologies of the self-assembled CPs showed bundles of nanotubes via transmission electron microscopy (TEM); these nanotubes form water channels to transport water across the lipid membrane. The properties of blocking the transport of protons like natural water channels showed that the hydrophobic inner surfaces are important in the artificial transmembrane water channel design. These studies also showed that water transport is a function of pore size and length of the assemblies (Chen et al. 2020).